Organism: Clostridium butyricum 5521
Source: RegPrecise 3
Regulator type: RNA regulatory element
Size: 2 genes in 1 operons
Method: comparative genomics reconstruction; positions are relative to the first gene's start codon

Regulated operons:
Operon pheS-pheT
  Element: TAAAAATTGTGATTG... at -368 (score 95.2)
  pheS (CBY_3151): Phenylalanyl-tRNA synthetase alpha chain (EC 6.1.1.20)
  pheT (CBY_3152): Phenylalanyl-tRNA synthetase beta chain (EC 6.1.1.20)

Regulon: T-box(Phe) regulon
Biological process: Amino acid metabolism
Effector: Phe-tRNA
Regulator family: RF00230
Regulog: T-box(Phe) - Clostridiaceae
